Organism: Polaromonas naphthalenivorans (strain CJ2)

Sub-pathway: L-histidine from 5-phospho-alpha-D-ribose 1-diphosphate
Step 1 of 9: ATP phosphoribosyltransferase, gene hisG (Pnap_0695), UniProt A1VK36, EC 2.4.2.17
  1-(5-phospho-beta-D-ribosyl)-ATP + diphosphate = 5-phospho-alpha-D-ribose 1-diphosphate + ATP [RHEA:18473]
  Location: Cytoplasm
  Evidence for the pathway: by sequence model
Step 3 of 9: Phosphoribosyl-AMP cyclohydrolase, gene hisI (Pnap_0702), UniProt A1VK43, EC 3.5.4.19
  1-(5-phospho-beta-D-ribosyl)-5'-AMP + H2O = 1-(5-phospho-beta-D-ribosyl)-5-[(5-phospho-beta-D-ribosylamino)methylideneamino]imidazole-4-carboxamide [RHEA:20049]
  Cofactors: Mg(2+), Zn(2+)
  Location: Cytoplasm
  Function: Catalyzes the hydrolysis of the adenine ring of phosphoribosyl-AMP.
  Evidence for the pathway: by sequence model
Step 4 of 9: 1-(5-phosphoribosyl)-5-[(5-phosphoribosylamino)methylideneamino] imidazole-4-carboxamide isomerase, gene hisA (Pnap_0700), UniProt A1VK41, EC 5.3.1.16
  1-(5-phospho-beta-D-ribosyl)-5-[(5-phospho-beta-D-ribosylamino)methylideneamino]imidazole-4-carboxamide = 5-[(5-phospho-1-deoxy-D-ribulos-1-ylimino)methylamino]-1-(5-phospho-beta-D-ribosyl)imidazole-4-carboxamide [RHEA:15469]
  Location: Cytoplasm
  Evidence for the pathway: by sequence model
Step 5 of 9: Imidazole glycerol phosphate synthase subunit HisF, gene hisF (Pnap_0701), UniProt A1VK42, EC 4.3.2.10
  5-[(5-phospho-1-deoxy-D-ribulos-1-ylimino)methylamino]-1-(5-phospho-beta-D-ribosyl)imidazole-4-carboxamide + L-glutamine = D-erythro-1-(imidazol-4-yl)glycerol 3-phosphate + 5-amino-1-(5-phospho-beta-D-ribosyl)imidazole-4-carboxamide + L-glutamate + H(+) [RHEA:24793]
  Location: Cytoplasm
  Evidence for the pathway: by sequence model
Step 6 of 9: Imidazoleglycerol-phosphate dehydratase, gene hisB (Pnap_0698), UniProt A1VK39, EC 4.2.1.19
  D-erythro-1-(imidazol-4-yl)glycerol 3-phosphate = 3-(imidazol-4-yl)-2-oxopropyl phosphate + H2O [RHEA:11040]
  Location: Cytoplasm
  Evidence for the pathway: by sequence model
Step 7 of 9: Histidinol-phosphate aminotransferase, gene hisC (Pnap_0697), UniProt A1VK38, EC 2.6.1.9
  L-histidinol phosphate + 2-oxoglutarate = 3-(imidazol-4-yl)-2-oxopropyl phosphate + L-glutamate [RHEA:23744]
  Cofactors: pyridoxal 5'-phosphate
  Evidence for the pathway: by sequence model

Pathway: L-histidine biosynthesis (amino-acid biosynthesis) in Polaromonas naphthalenivorans (strain CJ2).
